CueR regulon
Ralstonia eutropha JMP134, RegPrecise 3

Biological process: Copper resistance
Effector: Copper ion, (Cu+)
Regulator family: MerR
Regulator locus tag: Reut_A3375
Regulog: CueR - Ralstonia
Regulator type: Transcription factor
Regulation mode: activator (repressor)
Size: 3 genes in 2 operons
Method: comparative genomics reconstruction; positions are relative to the first gene's start codon

Regulated operons:
- copA-cueR. Site: ACCTTCCTATGATGGTAAGGT at -59 (score 5.6). Genes: copA (Reut_A3376): Copper-translocating P-type ATPase (EC 3.6.3.4); cueR (Reut_A3375): Copper-responsive transcriptional regulator, MerR family.
- copZ. Site: CGCTTCCCACCATGGGAAGGT at -82 (score 5.5). Genes: copZ (Reut_A3377): Copper chaperone.
